Chorismate biosynthesis in Desulfatibacillum aliphaticivorans

Class: Metabolic intermediate biosynthesis

Sub-pathway: chorismate from D-erythrose 4-phosphate and phosphoenolpyruvate
Step 7 of 7: Chorismate synthase, gene aroC (Dalk_1764), UniProt B8FFQ6, EC 4.2.3.5
  5-O-(1-carboxyvinyl)-3-phosphoshikimate = chorismate + phosphate [RHEA:21020]
  Cofactors: FMNH2
  Evidence for the pathway: by sequence model
